D-glycero-D-manno-heptose 7-phosphate biosynthesis in Salmonella paratyphi A (strain ATCC 9150 / SARB42)

Class: Carbohydrate biosynthesis

Sub-pathway: D-glycero-alpha-D-manno-heptose 7-phosphate and D-glycero-beta-D-manno-heptose 7-phosphate from sedoheptulose 7-phosphate
Step 1 of 1: Phosphoheptose isomerase, gene gmhA (SPA2445), UniProt Q5PF73, EC 5.3.1.28
  2 D-sedoheptulose 7-phosphate = D-glycero-alpha-D-manno-heptose 7-phosphate + D-glycero-beta-D-manno-heptose 7-phosphate [RHEA:27489]
  Cofactors: Zn(2+)
  Location: Cytoplasm
  Evidence for the pathway: by sequence model
